# Salmefamol
KEGG compound C11771

[Properties]
* Formula: C19H25NO4
* Exact mass: 331.1784
* Mol weight: 331.41

[Cross-references]
* CAS: 18910-65-1
* PubChem: 13935
* NIKKAJI: J10.968A
